Spag9: innate immunity interactions
Curated in InnateDB. Organism: Mus musculus.

- Cdo1 physically interacts with Spag9 (physical interaction). two hybrid, PMID 17074887; coimmunoprecipitation, skeletal muscle satellite cell, skeletal muscle, PMID 17074887
- Complex of 3 interactors (physical interaction). coimmunoprecipitation, skeletal muscle myoblast, myoblast cell line, PMID 17074887